L-dopachrome tautomerase (gene DCT, UniProt Q95119, BMDBP00125, locus 12q23)

Organism: Bos taurus
Type: enzyme
EC: 5.3.3.12
General function: Involved in dopachrome isomerase activity
Specific function: Catalyzes the conversion of L-dopachrome into 5,6-dihydroxyindole-2-carboxylic acid (DHICA). Involved in regulating eumelanin and phaeomelanin levels.

Reactions:
L-Dopachrome => 5,6-Dihydroxyindole-2-carboxylic acid

Pathways:
Melanin biosynthesis; Pigment biosynthesis

Associated metabolites:
L-Dopachrome; 5,6-Dihydroxyindole